Curated chemical-gene interactions, Comparative Toxicogenomics Database
Organism: Homo sapiens

Effects on cell and tissue processes:
- the compound inhibits the reaction [Tetradecanoylphorbol Acetate results in increased positive regulation of reactive oxygen species biosynthetic process], in Neutrophils (PMID 16724856)

Compound: piperkadsin B (MeSH C511674)
